Possible Homo sapiens genes, matched automatically to the figure's text: TLR4, TRIM50, TRAF6, TAB2, TAB3, ATG7, ULK1
Possible Mus musculus genes, matched automatically to the figure's text: Tlr4, Trim50, Traf6, Tab2, Tab3, Atg7, Ulk1

Caption: TRIM5α-mediated regulation of innate immune signaling and molecular inflammation. The TAK1 signaling pathway is activated upon TLR4 stimulation, or upon sensing of viral capsid by TRIM5α. Subsequently, the E3 ligase activity of TRAF6 is activated and, together with the E2 ubiquitin conjugating enzyme complex UEV1A-UBC13, promotes K63-chain linked ubiquitination and autophosphorylation of the TAK1-TAB complex. In the context of HIV-1 infection, sensing of the viral capsid by TRIM5α initiates its E3 ligase activity resulting in K63-chain linked ubiquitination and autophosphorylation of the TAK1-TAB complex. Subsequently, the TAK1-TAB complex activates the transcription factors NF-kB and AP-1, leading to the transcription and ultimately secretion of pro-inflammatory cytokines such as IL-6 and IL-8. The autophagy-related proteins ULK1, Beclin1 and ATG7 are essential for TRIM5α to function as an innate immune sensor. However, precisely how they contribute to the TRIM5α-mediated inflammation is as yet uncertain. TLR4: toll-like receptor 4, TAK1: transforming growth factor-β-activated kinase 1, TAB: TAK1-binding protein, UEV1A: ubiquitin-conjugating enzyme E2 variant 1A, UBC13: ubiquitin-conjugating enzyme E2 13, AP-1: activating protein 1, NF-κB: nuclear factor κB, Ub: ubiquitin, P: phosphate, IL: interleukin.
Paper: Human TRIM5α: Autophagy Connects Cell-Intrinsic HIV-1 Restriction and Innate Immune Sensor Functioning. Alexandra P. M. Cloherty, et al. Viruses. 2021 Feb;13(2):320. PMC7923229, F3
Pathway figure: TRIM5Alpha-mediated regulation of innate immune signaling and molecular inflammation
